RHEA:60776: gibberellin A12 + 2-oxoglutarate + O2 = gibberellin A15 + succinate + CO2

Left side:
- gibberellin A12 [gibberellin A12(2−)]: CHEBI:58627; formula C20H26O4, charge -2; SMILES C=C1C[C@]23C[C@H]1CC[C@H]2[C@]1(C)CCC[C@@](C)(C(=O)[O-])[C@H]1[C@@H]3C(=O)[O-]
- 2-oxoglutarate [2-oxoglutarate(2−)]: CHEBI:16810; formula C5H4O5, charge -2; SMILES O=C([O-])CCC(=O)C(=O)[O-]
- O2 [dioxygen]: CHEBI:15379; formula O2, charge 0; SMILES O=O
Right side:
- gibberellin A15 [gibberellin A15(2−) (diacid form)]: CHEBI:143956; formula C20H26O5, charge -2; SMILES C=C1C[C@]23C[C@H]1CC[C@H]2[C@]1(CO)CCC[C@@](C)(C(=O)[O-])[C@H]1[C@@H]3C(=O)[O-]
- succinate [succinate(2−)]: CHEBI:30031; formula C4H4O4, charge -2; SMILES O=C([O-])CCC(=O)[O-]
- CO2 [carbon dioxide]: CHEBI:16526; formula CO2, charge 0; SMILES O=C=O
Reaction SMILES (left to right): [H][C@@]12CC[C@@H]3C[C@]1(CC3=C)[C@@H](C(=O)[O-])[C@@]1([H])[C@@]2(C)CCC[C@@]1(C)C(=O)[O-].O=C([O-])CCC(=O)C(=O)[O-].O=O>>[H][C@@]12CC[C@@H]3C[C@]1(CC3=C)[C@@H](C(=O)[O-])[C@@]1([H])[C@@]2(CO)CCC[C@@]1(C)C(=O)[O-].O=C([O-])CCC(=O)[O-].O=C=O
Status: approved, chemically balanced.
Gene Ontology function: GO:0045544 gibberellin 20-oxidase activity
Cross-references: MetaCyc RXN1F-162; KEGG R06322
Comment: Published in: Lange, T., Schweimer, A., Ward, D.A., Hedden, P., Graebe, J.E. (1994) Separation and characterisation of three 2-oxoglutarate-dependent dioxygenases from Cucurbita maxima L. endosperm involved in gibberellin biosynthesis. Planta, 195: 98-107. doi.org/10.1007/BF00206297 RHEA:60776 part of RHEA:60768 RHEA:60776 part of RHEA:60772

Enzymes curated in Swiss-Prot (2 proteins, 1 organisms):
- Arabidopsis thaliana (Mouse-ear cress): GA20OX1, Gibberellin 20 oxidase 1 (Q39110; physiological direction left-to-right; experimental; PMID:7630935); GA20OX2, Gibberellin 20 oxidase 2 (Q39111; physiological direction left-to-right; experimental; PMID:7630935)

Literature: PMID:7765793, PMID:9177256
